MNXR133919: exo-alpha-sialidase

Reaction: N-acetylneuraminate + H(+) + 4-methylumbelliferone = 2'-(4-Methylumbelliferyl)-alpha-D-N-acetylneuraminic acid + H2O
Mass and charge balanced.
Compounds:
- N-acetylneuraminate (MNXM1106046; chebi:35418), C11H18NO9, charge -1, SMILES CC(=O)N[C@H]1[C@H]([C@H](O)[C@H](O)CO)OC(O)(C(=O)[O-])C[C@@H]1O
- H(+) (MNXM1; mnx:PROTON), H, charge 1, SMILES [H+]
- 4-methylumbelliferone (MNXM3866; chebi:17224), C10H8O3, charge 0, SMILES CC1=CC(=O)OC2=C1C=CC(O)=C2
- 2'-(4-Methylumbelliferyl)-alpha-D-N-acetylneuraminic acid (MNXM165570; sabiorkM:23769), C21H25NO11, charge 0, SMILES CC1=CC(=O)OC2=C1C=CC(O[C@]1(C(=O)O)C[C@H](O)[C@@H](N=C(C)O)[C@H](C(O)[C@H](O)CO)O1)=C2
- H2O (WATER; mnx:WATER), H2O, charge 0, SMILES [H]O[H]
EC numbers: 3.2.1.18 (exo-alpha-sialidase)

The same reaction in each source database:
- SABIO-RK 9695: H2O + 2'-(4-Methylumbelliferyl)-alpha-D-N-acetylneuraminic acid = N-Acetylneuraminate + 4-Methylumbelliferone
